Possible Homo sapiens genes, matched automatically to the figure's text: CD19, MTOR, LYN, SYK, BTK, PLCG2, BCR

Caption: Targetable cell survival mechanisms.Notes: Stimulation of the BCR and its co-receptor CD19 results in downstream signaling via the PI3K/AKT/mTOR pathway. LYN and SYK are recruited to the engaged BCR, where they are activated by phosphorylation and initiate the cascade. PI3K recruitment occurs through mechanisms including BCAR. Activation proceeds via AKT to mTOR, GSK-3 and NF-κB. Additionally, stimulation along BTK results in further NF-κB activity. Ultimately, stimulation along the P13K/AKT/mTOR pathways results in increased cell survival, proliferation, metabolism, migration and chemokine secretion. Inhibition of PI3K acts to overt these mechanisms.Abbreviation: BCR, B-cell receptor.
Paper: Spotlight on copanlisib and its potential in the treatment of relapsed/refractory follicular lymphoma: evidence to date. Felix A Mensah, et al. Onco Targets Ther. 2018;11:4817-4827. PMC6097514, Figure 1
Pathway figure: Targetable cell survival mechanisms.Notes: Stimulation of the BCR and its co-receptor CD19 results in downstream signaling via the PI3K/AKT/mTOR pathway
